ZSCAN30: pathway-derived functional interactions
Reactome functional interaction network. Organism: Homo sapiens.

- ZSCAN30 is acted on by [expression control] SP2.